VPS8 (Homo sapiens): relations recorded in Comparative Toxicogenomics Database
Gene-to-gene relations here were derived automatically, often by joining two papers through a shared chemical. They need not mean that one gene acts on the other.

VPS8 has its expression controlled by ESR2 [PMID 20404318]; INS [PMID 28628672].
VPS8 has its state changed by AQP7 [PMID 11972053, 32406909]; AQP9 [PMID 11972053, 19341753, 32406909]; AS3MT [PMID 28537708, 32406909]; CTSL [PMID 23968587, 32406909]; GSTO1 [PMID 16930657, 32406909]; PNP [PMID 12928150, 19248796, 32406909]; SLCO1B1 [PMID 16479312, 32406909].
VPS8 is affected by (-)-epigallocatechin 3-gallate [PMID 22079256]; 17beta-estradiol [PMID 14699072, 20404318]; 2-palmitoylglycerol [PMID 37199045]; 3-isobutyl-1-methyl-7H-xanthine [PMID 28628672]; Arsenic [PMID 24525453]; FR900359 [PMID 37730182]; Resveratrol [PMID 23557933]; Zinc deficiency [PMID 22171008]; acrolein [PMID 32699268]; aflatoxin B1 [PMID 30157460]; alpha-pinene [PMID 32699268]; arsenite(3-) [PMID 32406909]; bisphenol A [PMID 29275510, 31601247]; bisphenol F [PMID 28628672]; cadmium atom [PMID 33194959]; clothianidin [PMID 31626844]; dexamethasone [PMID 28628672]; dicrotophos [PMID 28302478]; fulvestrant [PMID 31601247]; indometacin [PMID 28628672]; methylmercury chloride [PMID 28001369]; ozone [PMID 32699268]; potassium chromate [PMID 22079256]; sodium arsenite [PMID 21925251, 28589171, 28595984]; sunitinib [PMID 31533062].
VPS8 is affected by trichostatin A [PMID 15901671, 24935251]; valproic acid [PMID 15901671, 25979313, 28001369, 29154799]; volatile organic compound [PMID 32699268].
VPS8 is in a complex with G3BP1.